MetaCyc pathway: L-lysine biosynthesis VI

8 reactions in ModelSEED biochemistry, ordered through shared intermediates.

1. rxn00337 | ATP:L-aspartate 4-phosphotransferase | ATP + L-Aspartate <=> ADP + 4-Phospho-L-aspartate | EC 2.7.2.4; dG'0 4.6 +/- 0.0 kcal/mol (openTECR)
2. rxn01643 | L-Aspartate-4-semialdehyde:NADP+ oxidoreductase (phosphorylating) | NADP + Phosphate + L-Aspartate4-semialdehyde <=> NADPH + H+ + 4-Phospho-L-aspartate | EC 1.2.1.11; dG'0 -2.1 +/- 1.0 kcal/mol (openTECR)
3. rxn01644 | L-Aspartate-4-semialdehyde hydro-lyase (adding pyruvate and cyclizing) | Pyruvate + L-Aspartate4-semialdehyde => 2 H2O + H+ + Dihydrodipicolinate | EC 4.2.1.52
4. rxn01974 | LL-2,6-Diaminoheptanedioate 2-epimerase | LL-2,6-Diaminopimelate <=> meso-2,6-Diaminopimelate | EC 5.1.1.7; dG'0 -0.4 +/- 0.0 kcal/mol (openTECR)
5. rxn00313 | meso-2,6-diaminoheptanedioate carboxy-lyase (L-lysine-forming) | H+ + meso-2,6-Diaminopimelate => CO2 + L-Lysine | EC 4.1.1.20
6. rxn07441 | LL-2,6-diaminoheptanedioate:2-oxoglutarate aminotransferase | 2-Oxoglutarate + LL-2,6-Diaminopimelate => H2O + L-Glutamate + H+ + tetrahydrodipicolinate | EC 2.6.1.83
7. rxn44123 | unnamed reaction | H2O + tetrahydrodipicolinate + NAD-P-OR-NOP <=> H+ + (2S,4S)-4-Hydroxy-2,3,4,5-tetrahydrodipicolinate + NADH-P-OR-NOP | EC 1.17.1.8
8. rxn40037 | L-aspartate-4-semialdehyde hydro-lyase [adding pyruvate and cyclizing; (2S,4S)-4-hydroxy-2,3,4,5-tetrahydrodipicolinate-forming] | Pyruvate + L-Aspartate4-semialdehyde => H2O + H+ + (2S,4S)-4-Hydroxy-2,3,4,5-tetrahydrodipicolinate | EC 4.3.3.7

Classes: L-lysine Biosynthesis; Proteinogenic Amino Acid Biosynthesis; Amino Acid Biosynthesis

Contained in: superpathway of L-lysine, L-threonine and L-methionine biosynthesis II